Pathway figure: Comparative Analysis of VOCs from Winter Melon Pomace Fibers before and after Bleaching Treatment with H2O2
Paper: Comparative Analysis of VOCs from Winter Melon Pomace Fibers before and after Bleaching Treatment with H2O2. Laura Maletti, et al. Molecules. 2022 Apr;27(7):2336. PMC9000214, F5

Caption: Scheme of 2-methylpropanal biosynthetic pathway and red-ox molecular evolution.
